2-deoxy-D-ribose 1-phosphate degradation in Psychromonas ingrahamii (strain DSM 17664 / CCUG 51855 / 37)

Class: Carbohydrate degradation

Sub-pathway: D-glyceraldehyde 3-phosphate and acetaldehyde from 2-deoxy-alpha-D-ribose 1-phosphate
Step 1 of 2: Phosphopentomutase, gene deoB (Ping_2863), UniProt A1SYK3, EC 5.4.2.7
  2-deoxy-alpha-D-ribose 1-phosphate = 2-deoxy-D-ribose 5-phosphate [RHEA:27658]
  alpha-D-ribose 1-phosphate = D-ribose 5-phosphate [RHEA:18793]
  Cofactors: Mn(2+)
  Location: Cytoplasm
  Function: Isomerase that catalyzes the conversion of deoxy-ribose 1-phosphate (dRib-1-P) and ribose 1-phosphate (Rib-1-P) to deoxy-ribose 5-phosphate (dRib-5-P) and ribose 5-phosphate (Rib-5-P), respectively.
  Evidence for the pathway: by sequence model
